# hypothetical protein (PA1613)

Organism: Pseudomonas aeruginosa PAO1
Location: Outer Membrane
General function: transport
Specific function: receptor activity, transporter activity